Fructose and mannose metabolism in Thermotoga maritima MSB8
Subsystem of Published model T_Maritima, a genome-scale metabolic model of Thermotoga maritima MSB8. It holds 1 reaction and 1 gene.
The model file names no subsystems; reactions are grouped by the subsystem or pathway that their identifiers have in BiGG, VMH, KEGG or MetaCyc, so a group may be only a fragment of its pathway.

1. D-Fructose 1-phosphate D-glyceraldehyde-3-phosphate-lyase, EC 4.1.2.13
   D-Fructose 1-phosphate <=> Dihydroxyacetone phosphate + D-Glyceraldehyde  (cytoplasm)
   Genes: TM_0273